# CDK8-MED6-PARP1 complex

Organism: Homo sapiens
Source: CORUM
Cell line: HeLa cells
Purification: affinity chromatography technology; coimmunoprecipitation
Reference: PMID 15808511

PARP-1 is a gene-specific coactivator responsible for the ligand-dependent activation of Mediator in retinoic acid receptor-dependent transcription.

Subunits (3):
- CDK8 (cyclin dependent kinase 8): Cyclin-dependent kinase 8
- MED6 (mediator complex subunit 6): Mediator of RNA polymerase II transcription subunit 6
- PARP1 (poly(ADP-ribose) polymerase 1): Poly [ADP-ribose] polymerase 1

Functions: nucleus; regulation of DNA-templated transcription; response to retinoic acid; regulation of retinoic acid receptor signaling pathway
